# UDP-N-acetyl-D-glucosamine:protein-O-beta-N-acetyl-D-glucosaminyl transferase
KEGG reaction R09676

[Equation]
UDP-N-acetyl-alpha-D-glucosamine + [Protein]-L-serine <=> UDP + [Protein]-3-O-(N-acetyl-D-glucosaminyl)-L-serine

[Compounds]
  UDP (C00015, C9H14N2O12P2)
  UDP-N-acetyl-alpha-D-glucosamine (C00043, C17H27N3O17P2)
  [Protein]-L-serine (C02189, C4H6N2O3R2)
  [Protein]-3-O-(N-acetyl-D-glucosaminyl)-L-serine (C19802, C12H19N3O8R2)

[Substrate-product pairs]
  UDP / UDP-N-acetyl-alpha-D-glucosamine (RC00005)
  [Protein]-L-serine / [Protein]-3-O-(N-acetyl-D-glucosaminyl)-L-serine (RC00059)

[Enzymes]
  protein O-GlcNAc transferase (EC 2.4.1.255)

[Orthologs]
  protein O-GlcNAc transferase (OGT, K09667): human OGT; Arabidopsis SEC, SPY
  EGF domain-specific O-GlcNAc transferase (EOGT, K18134): human EOGT

[Comment]
  Same as: R09304

[Cross-references]
  RHEA: 48907
